L-methionine biosynthesis via salvage pathway in Nitratidesulfovibrio vulgaris (strain DSM 19637 / Miyazaki F) (Desulfovibrio vulgaris)

Class: Amino-acid biosynthesis

Sub-pathway: L-methionine from S-methyl-5-thio-alpha-D-ribose 1-phosphate
Step 1 of 6: Methylthioribose-1-phosphate isomerase, gene mtnA (DvMF_2235), UniProt B8DQQ9, EC 5.3.1.23
  5-(methylsulfanyl)-alpha-D-ribose 1-phosphate = 5-(methylsulfanyl)-D-ribulose 1-phosphate [RHEA:19989]
  Function: Catalyzes the interconversion of methylthioribose-1-phosphate (MTR-1-P) into methylthioribulose-1-phosphate (MTRu-1-P).
  Evidence for the pathway: by sequence model
